Pathway figure: Retromobility pathways of bacterial group II introns
Paper: The take and give between retrotransposable elements and their hosts. Arthur Beauregard, et al. Annu Rev Genet. ;42:587-617. PMC2665727, F3
Candidate Homo sapiens genes, from OCR of the figure and alias matching: RNPC3, EPPS, FECH, EPX, ERVW-4, RNASEH1, RNASEH1P1

Caption: Retromobility pathways of bacterial group II introns. (A) Endonuclease-dependent pathway via dsDNA. Reaction steps are as follows: (1) reverse splicing into DNA target, (2) bottom strand cleavage by IEP endonuclease, (3 and 4) cDNA synthesis by IEP RT, represented by solid red line (5) removal of intron RNA (6) second strand cDNA synthesis, and (7) ligation. Stimulatory (green) and inhibitory (red) host functions are superimposed on the schematic, with an arrow pointing to their putative site of action (adapted from 181). (B) Endonuclease-independent pathway via ssDNA at the replication fork. Newly replicated DNA is represented by a gray line. Reaction step numbering corresponds to (A). These pathways are for retrohoming or retrotransposition in different intron/bacterial combinations as shown in the sidebar table. Global effectors that influence retromobility are listed in . Sidebar to Figure 3 legendPathwayIntronHostProcessALl.LtrBL. lactisRetrohomingALl.LtrBE. coliRetrotranspositionBLl.LtrBL. lactisRetrotranspositionBRmInt1S. melilotiRetrohoming
